anaerobic sulfite reductase subunit B
KEGG ortholog K16951
Symbol: asrB

Reactions catalysed:
* Hydrogen sulfide + 3 NADP+ + 3 H2O <=> Sulfite + 3 NADPH + 3 H+ (R00858)
* Sulfite + 3 NADH + 3 H+ <=> Hydrogen sulfide + 3 NAD+ + 3 H2O (R10146)

Pathways:
* Sulfur metabolism (map00920)
* Metabolic pathways (map01100)
* Microbial metabolism in diverse environments (map01120)

Cross-references:
* COG: COG0543

References:
* Huang CJ and Barrett EL. Sequence analysis and expression of the Salmonella typhimurium asr operon encoding production of hydrogen sulfide from sulfite. J Bacteriol 173:1544-53 (1991) PMID:1704886
* Hensel M et al. The genetic basis of tetrathionate respiration in Salmonella typhimurium. Mol Microbiol 32:275-87 (1999) PMID:10231485
